flavonol acylglucoside biosynthesis I - kaempferol derivatives

Organisms with evidence: Rosa hybrid cultivar, Citrus x paradisi, Arabidopsis thaliana
Source: MetaCyc

Identifier: PWY-7168
Pathway class: Flavonol Biosynthesis
Linked pathways: kaempferol -> flavonol biosynthesis
Expected taxonomic range: Spermatophyta
Expected taxonomic range: Spermatophyta

Reactions in order:
1. UDP-α-D-glucose + kaempferol => kaempferol 3-O-β-D-glucoside + UDP + H+ (EC 2.4.1.91; RXN1F-461)
   enzyme: kaempferol 3-O-glucosyltransferase [Rosa hybrid cultivar], encoded by UF3GT2 (A8CDW8)
   enzyme: kaempferol 3-O-glucosyltransferase, gene not recorded (protein flavonol 3-O-glucosyltransferase); inhibited by UDP (allosteric)
   enzyme: kaempferol 3-O-glucosyltransferase [Citrus x paradisi], encoded by F3OGT (C5MR71); inhibited by UDP (allosteric), Zn2+, Fe2+, tetranitromethane, Cu2+, 2,4-dinitrobenzenesulfonyl chloride, diethylpyrocarbonate, 1-fluoro-2,4-dinitrobenzene, N-bromosuccinimide, diacetyl, 5,5'-dithio-bis-2-nitrobenzoate
   enzyme: UDP-glucose:kaempferol 3-O-glucosyltransferase, gene not recorded (protein flavonol 3-O-glucosyltransferase)
   enzyme: flavonol 3-O-glucosyltransferase, gene not recorded
   enzyme: UDP-glucose:kaempferol 3-O-glucosyltransferase [Arabidopsis thaliana], encoded by AT4g01070, UGT73B2 (UGT73B2)
2. kaempferol 3-O-β-D-glucoside + (E)-4-coumaroyl-CoA + H+ => kaempferol 3-O-(6"-O-p-coumaroyl)-glucoside + coenzyme A (EC 2.3.1.-; RXN-13950)
   enzyme: kaempferol 3-O-glucoside 6"-O-coumaroyltransferase, gene not recorded (protein flavonol 3-O-glucoside 6"-O-acyltransferase)
3. kaempferol 3-O-(6"-O-p-coumaroyl)-glucoside + (E)-4-coumaroyl-CoA => kaempferol 3-O-(3",6"-O-di-p-coumaroyl)-glucoside + coenzyme A (EC 2.3.1.-; RXN-13952)
   enzyme: kaempferol 3-O-(6"-O-p-coumaroyl)-glucoside 3"-coumaroyltransferase, gene not recorded (protein flavonol 3-O-glucoside 3"-O-coumaroyltransferase)
4. kaempferol 3-O-β-D-glucoside + feruloyl-CoA + H+ => kaempferol 3-O-(6"-O-feruloyl)-glucoside + coenzyme A (EC 2.3.1.-; RXN-13951)
   enzyme: kaempferol 3-O-glucoside 6"-O-feruloyltransferase, gene not recorded (protein flavonol 3-O-glucoside 6"-O-acyltransferase)
   follows step 1
5. kaempferol 3-O-(6"-O-feruloyl)-glucoside + (E)-4-coumaroyl-CoA => kaempferol 3-O-(3"-O-p-coumaroyl, 6"-O-feruloyl)-glucoside + coenzyme A (EC 2.3.1.-; RXN-13953)
   enzyme: kaempferol 3-O-(6"-O-feruloyl)-glucoside 3"-coumaroyltransferase, gene not recorded (protein flavonol 3-O-glucoside 3"-O-coumaroyltransferase)
6. kaempferol 3-O-(6"-O-p-coumaroyl)-glucoside + (E)-4-coumaroyl-CoA => kaempferol 3-O-(4",6"-O-di-p-coumaroyl)-glucoside + coenzyme A (EC 2.3.1.-; RXN-13954)
   enzyme: kaempferol 3-O-(6"-O-p-coumaroyl)-glucoside 4"-coumaroyltransferase, gene not recorded (protein flavonol 3-O-glucoside 4"-O-coumaroyltransferase)
   follows step 2
7. kaempferol 3-O-β-D-glucoside + (E)-4-coumaroyl-CoA + H+ => kaempferol 3-O-(4"-O-p-coumaroyl)-glucoside + coenzyme A (EC 2.3.1.-; RXN-13948)
   enzyme: kaempferol 3-O-glucoside 4"-O-coumaroyltransferase, gene not recorded (protein flavonol 3-O-glucoside 4"-O-coumaroyltransferase)
   follows step 1
8. kaempferol 3-O-β-D-glucoside + (E)-4-coumaroyl-CoA + H+ => kaempferol 3-O-(3"-O-p-coumaroyl)-glucoside + coenzyme A (EC 2.3.1.-; RXN-13949)
   enzyme: kaempferol 3-O-glucoside 3"-O-coumaroyltransferase, gene not recorded (protein flavonol 3-O-glucoside 3"-O-coumaroyltransferase)
   follows step 1

Genes (4): UF3GT2, F3OGT, AT4g01070, UGT73B2
